# lysophosphatidic acids
Type: small molecule
Organism: Homo sapiens
Identifier: CHEBI:32957

Targets:
1. lysophosphatidic acids (small molecule) down-regulates LATS1 (indirect). PMID 22863277
2. lysophosphatidic acids (small molecule) down-regulates LATS1/2 (protein family) (indirect). PMID 22863277
3. lysophosphatidic acids (small molecule) down-regulates LATS2 (indirect). PMID 22863277
4. lysophosphatidic acids (small molecule) up-regulates GNB3 by chemical activation. PMID 17251915
5. lysophosphatidic acids (small molecule) up-regulates LPAR1 by chemical activation. PMID 22863277, PMID 16014605, PMID 8276865
6. lysophosphatidic acids (small molecule) up-regulates LPAR2 by chemical activation. PMID 8276865
7. lysophosphatidic acids (small molecule) up-regulates LPAR3 by chemical activation. PMID 16014605, PMID 8276865, PMID 22863277